RHEA:42408: 2-phosphoglycerate kinase

Enzyme classification: EC 2.7.2.16, 2-phosphoglycerate kinase
Equation: (2R)-2-phosphoglycerate + ATP = (2R)-2,3-bisphosphoglycerate + ADP + H(+)
Participants:
- (2R)-2-phosphoglycerate [2-phosphonato-D-glycerate(3−)]: CHEBI:58289; formula C3H4O7P, charge -3; SMILES O=C([O-])[C@@H](CO)OP(=O)([O-])[O-]
- ATP [ATP(4−)]: CHEBI:30616; formula C10H12N5O13P3, charge -4; SMILES Nc1ncnc2c1ncn2[C@@H]1O[C@H](COP(=O)([O-])OP(=O)([O-])OP(=O)([O-])[O-])[C@@H](O)[C@H]1O
- (2R)-2,3-bisphosphoglycerate [2,3-bisphosphonato-D-glycerate(5−)]: CHEBI:58248; formula C3H3O10P2, charge -5; SMILES O=C([O-])[C@@H](COP(=O)([O-])[O-])OP(=O)([O-])[O-]
- ADP [ADP(3−)]: CHEBI:456216; formula C10H12N5O10P2, charge -3; SMILES Nc1ncnc2c1ncn2[C@@H]1O[C@H](COP(=O)([O-])OP(=O)([O-])[O-])[C@@H](O)[C@H]1O
- H(+) [hydron]: CHEBI:15378; formula H, charge 1; SMILES [H+]
Reaction SMILES (left to right): O=C([O-])[C@@H](CO)OP(=O)([O-])[O-].NC1=NC=NC2=C1N=CN2[C@@H]1O[C@H](COP(=O)([O-])OP(=O)([O-])OP(=O)([O-])[O-])[C@@H](O)[C@H]1O>>O=C([O-])[C@@H](COP(=O)([O-])[O-])OP(=O)([O-])[O-].NC1=NC=NC2=C1N=CN2[C@@H]1O[C@H](COP(=O)([O-])OP(=O)([O-])[O-])[C@@H](O)[C@H]1O.[H+]
Status: approved, chemically balanced.
Cross-references: KEGG R02664
Comment: Reaction catalysed by 2-phosphoglycerate kinase.

Enzymes curated in Swiss-Prot (13 proteins, 13 organisms):
- Methanothermus fervidus (strain ATCC 43054 / DSM 2088 / JCM 10308 / V24 S): pgk2, 2-phosphoglycerate kinase (Q49156; experimental; PMID:2226838, PMID:8159166)
- Methanocaldococcus jannaschii (strain ATCC 43067 / DSM 2661 / JAL-1 / JCM 10045 / NBRC 100440) (Methanococcus jannaschii): pgk2, 2-phosphoglycerate kinase (Q58877; by sequence model)
- Methanococcus maripaludis (strain C5 / ATCC BAA-1333): pgk2, 2-phosphoglycerate kinase (A4FW93; by sequence model)
- Methanococcus maripaludis (strain C6 / ATCC BAA-1332): pgk2, 2-phosphoglycerate kinase (A9A9N2; by sequence model)
- Methanococcus maripaludis (strain C7 / ATCC BAA-1331): pgk2, 2-phosphoglycerate kinase (A6VH17; by sequence model)
- Methanococcus maripaludis (strain DSM 14266 / JCM 13030 / NBRC 101832 / S2 / LL): pgk2, 2-phosphoglycerate kinase (Q6LXC1; by sequence model)
- Methanococcus vannielii (strain ATCC 35089 / DSM 1224 / JCM 13029 / OCM 148 / SB): pgk2, 2-phosphoglycerate kinase (A6UQ76; by sequence model)
- Methanopyrus kandleri (strain AV19 / DSM 6324 / JCM 9639 / NBRC 100938): pgk2, 2-phosphoglycerate kinase (Q8TGY9; by sequence model)
- Methanothermobacter thermautotrophicus (strain ATCC 29096 / DSM 1053 / JCM 10044 / NBRC 100330 / Delta H) (Methanobacterium thermoautotrophicum): pgk2, 2-phosphoglycerate kinase (O27911; by sequence model)
- Pyrococcus abyssi (strain GE5 / Orsay): pgk2, 2-phosphoglycerate kinase (Q9V2C6; by sequence model)
- Pyrococcus furiosus (strain ATCC 43587 / DSM 3638 / JCM 8422 / Vc1): pgk2, 2-phosphoglycerate kinase (Q8U4K7; by sequence model)
- Pyrococcus horikoshii (strain ATCC 700860 / DSM 12428 / JCM 9974 / NBRC 100139 / OT-3): pgk2, 2-phosphoglycerate kinase (O57882; by sequence model)
- Thermococcus kodakarensis (strain ATCC BAA-918 / JCM 12380 / KOD1) (Pyrococcus kodakaraensis (strain KOD1)): pgk2, 2-phosphoglycerate kinase (Q5JDW9; by sequence model)

Literature: PMID:8159166
